L-tryptophan degradation via kynurenine pathway in Dictyostelium discoideum (Social amoeba)

Class: Amino-acid degradation

Sub-pathway: L-kynurenine from L-tryptophan
Step 1 of 2: Tryptophan 2,3-dioxygenase, gene tdo, UniProt Q55DB4, EC 1.13.11.11
  L-tryptophan + O2 = N-formyl-L-kynurenine [RHEA:24536]
  Cofactors: heme
  Function: Heme-dependent dioxygenase that catalyzes the oxidative cleavage of the L-tryptophan (L-Trp) pyrrole ring and converts L-tryptophan to N-formyl-L-kynurenine. Catalyzes the oxidative cleavage of the indole moiety.
  Evidence for the pathway: by sequence model
